Ligand: IFITM1
Organism: Homo sapiens
Protein name: Interferon-induced transmembrane protein 1

Receptors in cell-cell communication lists:
1. CD81 (CD81 antigen): listed by Cellinker (via LIANA), NicheNet v2